Pathway: (R)-mevalonate biosynthesis
Organism: Dictyostelium discoideum (Social amoeba)

Class: Metabolic intermediate biosynthesis

Sub-pathway: (R)-mevalonate from acetyl-CoA
Step 2 of 3: Hydroxymethylglutaryl-CoA synthase A, gene hgsA, UniProt P54872, EC 2.3.3.10
  acetoacetyl-CoA + acetyl-CoA + H2O = (3S)-3-hydroxy-3-methylglutaryl-CoA + CoA + H(+) [RHEA:10188]
Step 2 of 3: Hydroxymethylglutaryl-CoA synthase B, gene hgsB, UniProt Q86HL5, EC 2.3.3.10
  acetoacetyl-CoA + acetyl-CoA + H2O = (3S)-3-hydroxy-3-methylglutaryl-CoA + CoA + H(+) [RHEA:10188]
  Function: Condenses acetyl-CoA with acetoacetyl-CoA to form HMG-CoA, which is the substrate for HMG-CoA reductase.
Step 3 of 3: 3-hydroxy-3-methylglutaryl-coenzyme A reductase 1, gene hmgA, UniProt P34135, EC 1.1.1.34
  (R)-mevalonate + 2 NADP(+) + CoA = (3S)-3-hydroxy-3-methylglutaryl-CoA + 2 NADPH + 2 H(+) [RHEA:15989]
  Location: Endoplasmic reticulum membrane
  Function: This transmembrane glycoprotein is involved in the control of cholesterol biosynthesis. It is the rate-limiting enzyme of the sterol biosynthesis.
Step 3 of 3: 3-hydroxy-3-methylglutaryl-coenzyme A reductase 2, gene hmgB, UniProt P34136, EC 1.1.1.34
  (R)-mevalonate + 2 NADP(+) + CoA = (3S)-3-hydroxy-3-methylglutaryl-CoA + 2 NADPH + 2 H(+) [RHEA:15989]
